Pathway figure: Mass spectrometry–based proteomics of mdx fibro/adipogenic progenitors (FAPs) reveals a significant alteration of key metabolic pathways
Paper: Metabolic reprogramming of fibro/adipogenic progenitors facilitates muscle regeneration. Alessio Reggio, et al. Life Sci Alliance. 2020 Mar;3(3):e202000646. PMC7003708, F1
Possible Homo sapiens genes, matched automatically to the figure's text: PGLS, CHKB, CPT2, CRAT, CPT1A, CPT1B, HK1, HK2, PGD, GPI, ACADVL, ACADL, ACADS, PFKL, FASN, RPIA, RPE, PFKP, ECHS1, ECH1, ALDOA, TKT, GAPDH, HADHA, HADHB, HADH, PGK1, PGAM1, PGAM2, ACLY, ACAT1, ENO1, ENO2, ENO3, ACO2, IDH2, IDH3A, CS, IDH3B, MDH2, IDH3G, DLD, LDHA, LDHB, PDHX, PDHA1, PDHB, MAL, OGDH, SUCLG1, SUCLG2, SUCLA2, FH, NDUFS6, NDUFA2, SDHA, NDUFA5, NDUFA3, NDUFB3, NDUFS5, NDUFA6, NDUFS4, NDUFA8, NDUFA7, NDUFC2, NDUFS7, NDUFS8, NDUFB4, NDUFV2, NDUFB6, NDUFB7, NDUFA9, COXFA4, NDUFV1, NDUFV3, SDHB, SDHC, SDHD, UQCRH, UQCR10, COX4I1, COX5A, COX5B, COX6C, COX7A2, COX7A1
Possible Mus musculus genes, matched automatically to the figure's text: Pgls, G6pdx, Chkb, Cpt2, Crat, Cpt1a, Cpt1b, Hk1, Hk2, Pgd, Acadvl, Acadl, Acads, Pfkl, Pfkm, Fasn, Rpia, Rpe, Pfkp, Echs1, Ech1, Aldoa, Tkt, Gapdh, Hadha, Hadhb, Hadh, Pgk1, Pgam1, Pgam2, Acly, Acat1, Eno1, Eno2, Eno3, Aco2, Idh2, Idh3a, Cs, Idh3b, Mdh2, Idh3g, Dld, Ldha, Ldhb, Pdhx, Pdha1, Pdhb, Mal, Ogdh, Suclg1, Suclg2, Sucla2, fh, Ndufs6, Ndufa2, Sdha, Ndufa5, Ndufa3, Ndufb3, Ndufs5, Ndufa6, Ndufs4, Ndufa8, Ndufa7, Ndufc2, Ndufs7, Ndufs8, Ndufb4, Ndufv2, Ndufb6, Ndufb7, Ndufa9, Coxfa4, Ndufv1, Ndufv3, Sdhb, Sdhc, Sdhd, Uqcrh, Uqcr10, Cox4i1, Cox5a, Cox5b, Cox6c, Cox7a2, Cox7a1

Caption: (A) The metabolic pathway map derived from Wikipathways (http://www.wikipathways.org) of key metabolic enzymes significantly modulated in mdx FAPs compared with wt. For each detected enzyme, a corresponding square is color coded according to the log2 fold change of the protein expression level in mdx compared with wt FAPs. (B) Boxplot representing the log2 fold change (mdx/wt) of the abundance of metabolic enzymes annotated with the GO terms glycolysis, TCA cycle, pentose phosphate, and fatty acid metabolism in FAPs. (C) Western Blot of PKM2, CV-ATP5a, CIII-UQCRC2, and vinculin in FAPs isolated from the hind limbs of young (45-d old) wt and mdx mice (wt FAPs n = 3; mdx FAPs n = 5). (D) Bar graphs representing the fold change of the enzymes PKM2, CV-ATP5a, and CIII-UQCRC2 in FAPs. Protein levels were normalized to vinculin. (E) Western Blot of PKM2, CV-ATP5a, CIII-UQCRC2, and vinculin in muscle satellite cells (MuSCs) isolated from the hind limbs of wt and mdx mice (wt MuSCs n = 3; mdx MuSCs n = 5). (F) Bar graphs representing the fold change of the enzymes PKM2, CV-ATP5a, and CIII-UQCRC2 in MuSCs. Protein levels were normalized to vinculin. Statistical significance was estimated by t test. All data are represented as mean ± SEM and statistical significance is defined as *P < 0.05; **P < 0.01; ***P < 0.001.
